2-oxoglutarate:NAD+ 2-oxidoreductase (CoA-succinylating)
KEGG reaction R08549
Also called: 2-oxoglutarate dehydrogenase complex

Equation
2-Oxoglutarate + CoA + NAD+ <=> Succinyl-CoA + CO2 + NADH + H+

Compounds
NAD+ (C00003, C21H28N7O14P2)
NADH (C00004, C21H29N7O14P2)
CoA (C00010, C21H36N7O16P3S)
CO2 (C00011, CO2)
2-Oxoglutarate (C00026, C5H6O5)
H+ (C00080, H)
Succinyl-CoA (C00091, C25H40N7O19P3S)

Substrate-product pairs
NAD+ / NADH (RC00001)
CoA / Succinyl-CoA (RC00004)
2-Oxoglutarate / Succinyl-CoA (RC02833)

Pathways
Metabolic pathways (map01100)
Biosynthesis of secondary metabolites (map01110)
Microbial metabolism in diverse environments (map01120)
Carbon metabolism (map01200)
2-Oxocarboxylic acid metabolism (map01210)

Enzymes
2-oxoglutarate dehydrogenase system (EC 1.2.1.105)

Orthologs
2-oxoglutarate dehydrogenase E1 component (OGDH, sucA, K00164): human OGDH, OGDHL; budding yeast KGD1; Arabidopsis AT3G55410, AT5G65750; E. coli sucA
dihydrolipoyl dehydrogenase (DLD, lpd, K00382): human DLD; budding yeast LPD1; Arabidopsis mtLPD1, LPD1, mtLPD2, AT4G16155; E. coli lpd
2-oxoglutarate dehydrogenase E2 component (dihydrolipoamide succinyltransferase) (DLST, sucB, K00658): human DLST; budding yeast KGD2; Arabidopsis AT4G26910, AT5G55070; E. coli sucB
multifunctional 2-oxoglutarate metabolism enzyme (kgd, K01616)

Comment
multienzyme system: ec 1.2.4.2, ec 2.3.1.61 and ec 1.8.1.4
multi-step reaction (see R01700+R02570+R07618)

Cross-references
RHEA: 27789
